A KEGG ortholog group

## Functional classification
- KEGG Orthology (KO) > Not Included in Pathway or Brite > Unclassified: metabolism > Enzymes with EC numbers
- Enzymes > 1. Oxidoreductases > 1.1  Acting on the CH-OH group of donors > 1.1.1  With NAD+ or NADP+ as acceptor > 1.1.1.425  this ortholog

Name of this ortholog: levoglucosan dehydrogenase
KEGG ortholog K24995
EC: 1.1.1.425

## Cross-references
- COG: COG0673

## References
- Nakahara K et al. Levoglucosan dehydrogenase involved in the assimilation of levoglucosan in Arthrobacter sp. I-552. Biosci Biotechnol Biochem 58:2193-6 (1994) PMID:7765713
- Sugiura M et al. Identification, functional characterization, and crystal structure determination of bacterial levoglucosan dehydrogenase. J Biol Chem 293:17375-17386 (2018) doi:10.1074/jbc.RA118.004963
